Resistance and Implications for Treatment Strategies in Chronic Myeloid Leukaemia
Mechanisms of Resistance and Implications for Treatment Strategies in Chronic Myeloid Leukaemia. Govinda Poudel, et al. Cancers (Basel). 2022 Jul;14(14):3300. PMC9317051, F3

BCR::ABL1-dependent/independent pathways and drugs showing their targets for their BCR::ABL1-independent expression/activation to be used in combination with TKIs. Dark arrow indicates activation, dotted line indicates inhibition by inhibitor/s and encircled p indicates phosphorylation. The mitogen-activated protein kinase (MAPK) pathway (also known as rat sarcoma virus (RAS)/rapidly accelerated fibrosarcoma (RAF)/mitogen-activated kinase kinases (MEK)/extracellular signal-regulated kinase (ERK)), PhosphatidylInositol-3-Kinase (PI3K)/AKT/mammalian target of rapamycin (mTOR) and Janus Tyrosine Kinase (JAK), and signal transducer and activator of transcription (STAT) pathways are the major BCR::ABL1-downstream pathways responsible for BCR::ABL1-independent TKI resistance when re-activated by alternate routes. BCR::ABL1 can mediate the inhibition of the tumour-suppressor protein phosphatase 2A (PP2A) and activation of β-catenin to promote leukaemia, but this can also occur independently from BCR::ABL1. Leukaemic cells can also use JAK1/STAT3, Wnt signalling, the sonic hedgehog pathway, and the expression of the epigenetic modulator EZH2 to remain quiescent, which could contribute to resistance and relapse []. These pathways could be targeted by using inhibitors/activators that were developed for other diseases and could be repurposed for a combination treatment with TKIs to treat Ph+ leukaemias. Figure created in BioRender.com.

Possible Homo sapiens genes, matched automatically to the figure's text: SET, JAK2, BCR, GRB2, GAB2, JAK1, ABL1, STAT3, CRKL, MTOR, SMO, EZH2, CTNNB1
